Sleep homeostasis enabled by ints1 Drer
GO-CAM causal activity model. Organism: Danio rerio.
Gene products: ints1

Activities:
1. activity of ints1 [PMID 39189071]
   is causally upstream of or within sleep homeostasis [PMID 39189071]

2. activity of ints1 [PMID 39189071]
   is causally upstream of or within regulation of locomotor rhythm [PMID 39189071]